MNXR101238: Lecithin retinol acyltransferase (9-cis)

Reaction: Lysophosphatidylcholine (homo sapiens) (MNXM1108001) + Fatty acid 9-cis-retinol (MNXM146565) = 9-cis-retinol (MNXM1363775) + phosphatidylcholine(1+) (MNXM726687)
Not balanced or not checked.
Compounds:
- Lysophosphatidylcholine (homo sapiens) (MNXM1108001; biggM:lpchol_hs), C9H20NO7P*, charge 1, SMILES [*]C(=O)OC[C@@H](O)COP(=O)(O)OCC[N+](C)(C)C
- Fatty acid 9-cis-retinol (MNXM146565; biggM:9_cis_retfa)
- 9-cis-retinol (MNXM1363775; chebi:78272), C20H30O, charge 0, SMILES CC1=C(/C=C/C(C)=C\C=C\C(C)=C\CO)C(C)(C)CCC1
- phosphatidylcholine(1+) (MNXM726687; chebi:49183), C10H19NO8P*2, charge 1, SMILES [*]C(=O)OCC(COP(=O)(O)OCC[N+](C)(C)C)OC([*])=O

The same reaction in each source database:
- BiGG LRAT2 (Lecithin retinol acyltransferase (9-cis)): Fatty acid 9-cis-retinol + Lysophosphatidylcholine (homo sapiens) = Phosphatidylcholine (homo sapiens) + 9-cis-retinol
